MNXR197180: 2-methylene-furan-3-one reductase

Reaction: 4-hydroxy-5-methyl-2-propyl-3(2H)-furanone + NADP(+) = H(+) + NADPH + (2E)-4-hydroxy-5-methyl-2-propylidene-3(2H)-furanone
Mass and charge balanced.
EC numbers: 1.3.1.105 (2-methylene-furan-3-one reductase)

The same reaction in each source database:
- MetaCyc RXN-9567: 4-hydroxy-5-methyl-2-propyl-3(2H)-furanone + NADP+ <= (2E)-4-hydroxy-5-methyl-2-propylidene-3(2H)-furanone + NADPH + H+
